10-hydroxy-(11S,12S)-epoxy- (5Z,8Z,14Z)-eicosatrienoate + H2O = (10,11S,12R)-trihydroxy-(5Z,8Z,14Z)-eicosatrienoate
Rhea reaction RHEA:50900

Participants:
- 10-hydroxy-(11S,12S)-epoxy- (5Z,8Z,14Z)-eicosatrienoate [hepoxilin B3(1−)]: CHEBI:78084; formula C20H31O4, charge -1; SMILES CCCCC/C=C\C[C@@H]1O[C@H]1C(O)/C=C\C/C=C\CCCC(=O)[O-]
- H2O [water]: CHEBI:15377; formula H2O, charge 0; SMILES O
- (10,11S,12R)-trihydroxy-(5Z,8Z,14Z)-eicosatrienoate [trioxilin B3(1−)]: CHEBI:78099; formula C20H33O5, charge -1; SMILES CCCCC/C=C\C[C@@H](O)[C@H](O)C(O)/C=C\C/C=C\CCCC(=O)[O-]
Reaction SMILES (left to right): CCCCC/C=C\C[C@@H]1O[C@H]1C(O)/C=C\C/C=C\CCCC(=O)[O-].[H]O[H]>>CCCCC/C=C\C[C@@H](O)[C@H](O)C(O)/C=C\C/C=C\CCCC(=O)[O-]
Status: approved, chemically balanced.
Cross-references: Reactome R-HSA-2161949.4

Enzymes curated in Swiss-Prot (3 proteins, 3 organisms):
- Homo sapiens (Human): EPHX2, Bifunctional epoxide hydrolase 2 (P34913; physiological direction left-to-right; experimental; PMID:21217101)
- Mus musculus (Mouse): Ephx2, Bifunctional epoxide hydrolase 2 (P34914; physiological direction left-to-right; experimental; PMID:21217101)
- Rattus norvegicus (Rat): Ephx2, Bifunctional epoxide hydrolase 2 (P80299; physiological direction left-to-right; experimental; PMID:21217101)

Literature: PMID:21217101, PMID:3942774, PMID:2722835
